A drug group

Class
  Antiviral
  DG02840  Anti-herpesvirus agent
  DG01937  Anti-cytomegalovirus agent

This drug group is Ganciclovir.
KEGG drug group DG00646

Members
  D00333  Ganciclovir (JAN/USP/INN)  <JP/US>
  D04301  Ganciclovir sodium (USAN)  <US>

Comment
  ATC code: J05AB06 S01AD09
